bistratamide A (cpd22658) in ModelSEED biochemistry

formula C27H34N6O4S2, charge 0, mass 570.0; SMILES CC(C)[C@@H]1NC(=O)C2CSC(=N2)[C@H](Cc2ccccc2)NC(=O)C2CSC(=N2)[C@H](C)NC(=O)[C@H]2N=C1O[C@@H]2C; InChIKey WNSIWZVQPOAVNY-XKYJWWAMSA-N

MetaCyc CPD-10389

Formed in:
- H2O [inside] + ATP [inside] + bistratamide A [outside] => ADP [inside] + Phosphate [inside] + H+ [inside] + bistratamide A [inside] (rxn18612, EC 3.6.3.23)